Flavonoid biosynthesis in Hordeum vulgare (Barley)

Class: Secondary metabolite biosynthesis

Member: Chalcone--flavanone isomerase, gene CHI, UniProt Q8S3X0, EC 5.5.1.6
  a chalcone = a flavanone.
Member: Chalcone synthase 1, gene CHS1, UniProt P26018, EC 2.3.1.74
  (E)-4-coumaroyl-CoA + 3 malonyl-CoA + 3 H(+) = 2',4,4',6'-tetrahydroxychalcone + 3 CO2 + 4 CoA [RHEA:11128]
  Function: The primary product of this enzyme is 4,2',4',6'-tetrahydroxychalcone (also termed naringenin-chalcone or chalcone) which can under specific conditions spontaneously isomerize into naringenin.
Member: Chalcone synthase 2, gene CHS2, UniProt Q96562, EC 2.3.1.74
  (E)-4-coumaroyl-CoA + 3 malonyl-CoA + 3 H(+) = 2',4,4',6'-tetrahydroxychalcone + 3 CO2 + 4 CoA [RHEA:11128]
  Function: The primary product of this enzyme is 4,2',4',6'-tetrahydroxychalcone (also termed naringenin-chalcone or chalcone) which can under specific conditions spontaneously isomerize into naringenin. Substrate preference is feruloyl-CoA = caffeoyl-CoA >> cinnamoyl-CoA.
Member: Naringenin,2-oxoglutarate 3-dioxygenase, UniProt P28038, EC 1.14.11.9
  a (2S)-flavan-4-one + 2-oxoglutarate + O2 = a (2R,3R)-dihydroflavonol + succinate + CO2 [RHEA:18621]
  Cofactors: Fe(2+), L-ascorbate
  Function: Catalyzes the 3-beta-hydroxylation of 2S-flavanones to 2R,3R-dihydroflavonols which are intermediates in the biosynthesis of flavonols, anthocyanidins, catechins and proanthocyanidins in plants.
